# thrZ-ywhA

Organism: Bacillus subtilis 168
Source: DBTBS 4.1

Genes
Genes Synonyms Direction Genome position Function COG ID
thrZ thrS2 - 3854256..3856172 COG0441J
ywhA
- 3853717..3854136 COG1846K

Operon evidence: Northern blotting (4.4 kb transcript)
Reference: Putzer H, et al. (1992), Presecan E, et al. (1997), Genbank Z80360
Comments: Partial termination at the stem-loop downstream of thrZ gives rise to a 2.5 kb monocistronic thrZ transcript. Northern blotting also showed transcripts of 250 bp, 500 bp, and 750 bp, presumably due to transcriptional termination at the stem-loops in front of thrZ caused by binding of uncharged tRNA-Thr to the T-box sequence motifs. The tRNA anticodon binds to the ACC codon in the UUACCGCC sequences in the thrZ leader mRNA.

Promoters

Binding factor Regulation Location Absolute position Binding seq.(cis-element) Experimental evidence
SigA Promoter ND 3856975..3857012 CTGATTGCGCTTTGTGGGAATATATAGTAAGATATAAA Putzer H, et al. (1992): NB DP, Western blot
TrnI-Thr Positive ND 3856729..3856792 TGTGTAATTGATCGGGAATTTGGGTGGAACCACGGATGATCAACACATTCGTCCCTTTTAGAGG Putzer H, et al. (1992): RG, Western blot
Gendron N, et al. (1994): OV RG
TrnI-Thr Positive ND 3856474..3856537 CATAGTATTTGTCGGGAACTTGGGTGGAACCACGGGTTAATCACACACTCGTCCCTATCTGTGG Putzer H, et al. (1992): RG, Western blot
TrnI-Thr Positive ND 3856221..3856284 CATAGTATTTGTCGGGAACTTGGGTGGAACCACGGGTTAATCACACACTCGTCCCTATCTGCGG Putzer H, et al. (1992): RG, Western blot

Terminator

Terminator sequence Absolute position Position from stop codon Free energy [kcal/mol] Downstream of
ATGATCAACACATTCGTCCCTTTTAGAGGGATGGGTGTGTTTTTTTATTTGAAT
        >>>>>>>>>>>>>>   <<<<<<<<<<<<<<
3856719..3856749
-2493..-2463
-21.2
thrZ
GGTTAATCACACACTCGTCCCTATCTGTGGGACGGGTGTGTTTTTTTATGAATTG
         >>>>>>>>>>>>       <<<<<<<<<<<<
3856464..3856494
-2238..-2208
-24.1
thrZ
GGTTAATCACACACTCGTCCCTATCTGCGGGACGGGTGTGTTTTTTTATATACAA
         >>>>>>>>>>>>       <<<<<<<<<<<<
3856211..3856241
-1985..-1955
-24.4
thrZ
TGAAACAGGTGGAAAATCGAGGCATGTAGGATAAAAGCTGTGAATTCACATTTTGCTTTTTTGAC
        >>>>>>>>>>>>>>>             <<<<<<<<<<<<<
3854236..3854276
-20..20
-12.1
thrZ
TAAAAGCCGGTGCGCGAAGCGCCGGCTTTATAGAGATTATT
     >>>>>>>>     <<<<<<<<
3853685..3853705
12..32
-18.4
ywhA
